One subsystem of iEC55989_1330, a genome-scale metabolic model of Escherichia coli 55989: 6 reactions and 10 genes.

- L-Glutamine + H2O -> L-Glutamate + Ammonium in the periplasm. Glutaminase (EC 6.3.5.2, 4.3.3.6, 6.3.5.5, 1.4.7.1, 6.3.5.4, 3.5.1.2, 6.3.4.2, 1.4.1.13, 3.5.1.38), encoded by ansB.
- ATP + L-Glutamate + Ammonium -> ADP + L-Glutamine + H+ + Phosphate in the cytosol. Glutamine synthetase (EC 6.3.1.2), encoded by glnA or puuA.
- L-Glutamine + H2O -> L-Glutamate + Ammonium in the cytosol. Glutaminase (EC 6.3.5.2, 4.3.3.6, 6.3.5.5, 1.4.7.1, 6.3.5.4, 3.5.1.2, 6.3.4.2, 1.4.1.13, 3.5.1.38), encoded by pabB or ybaS or yneH.
- L-Glutamate + H+ -> 4-Aminobutanoate + CO2 in the cytosol. Glutamate Decarboxylase (EC 4.1.1.15), encoded by gadB.
- L-Glutamate + H2O + NADP+ <-> 2-Oxoglutarate + H+ + NADPH + Ammonium in the cytosol. Glutamate dehydrogenase (NADP) (EC 1.4.1.13, 1.4.1.3, 1.4.1.4), encoded by gdhA.
- 2-Oxoglutarate + L-Glutamine + H+ + NADPH -> 2 L-Glutamate + NADP+ in the cytosol. Glutamate synthase (NADPH) (EC 1.4.1.13), encoded by gltB and gltD.

Subsystem: Glutamate Metabolism